Curated chemical-gene interactions, Comparative Toxicogenomics Database
Organism: Bos taurus

The compound results in decreased susceptibility to protein:
- IL1B (PMID 8595929)

The compound results in increased secretion of protein:
- OXT (PMID 16967098)

Interactions in context:
- the compound inhibits the reaction [3,3',4,5'-tetrahydroxystilbene results in increased expression of HMOX1 protein] (PMID 16243536)
- the compound inhibits the reaction [Acrolein results in increased expression of HMOX1 protein] (PMID 16480751)
- the compound inhibits the reaction [2,4,5,2',4',5'-hexachlorobiphenyl results in increased secretion of OXT protein] (PMID 16967098)
- the compound inhibits the reaction [3,4,3',4'-tetrachlorobiphenyl results in increased secretion of OXT protein] (PMID 16967098)
- the compound inhibits the reaction [3,4,5,3',4'-pentachlorobiphenyl results in increased secretion of OXT protein] (PMID 16967098)

Compound: Genistein (MeSH D019833)
